(R)-pantothenate biosynthesis in Granulibacter bethesdensis (strain ATCC BAA-1260 / CGDNIH1)

Class: Cofactor biosynthesis

Sub-pathway: (R)-pantoate from 3-methyl-2-oxobutanoate
Step 1 of 2: 3-methyl-2-oxobutanoate hydroxymethyltransferase, gene panB (GbCGDNIH1_1251), UniProt Q0BSQ3, EC 2.1.2.11
  (6R)-5,10-methylene-5,6,7,8-tetrahydrofolate + 3-methyl-2-oxobutanoate + H2O = 2-dehydropantoate + (6S)-5,6,7,8-tetrahydrofolate [RHEA:11824]
  Cofactors: Mg(2+)
  Location: Cytoplasm
  Function: Catalyzes the reversible reaction in which hydroxymethyl group from 5,10-methylenetetrahydrofolate is transferred onto alpha-ketoisovalerate to form ketopantoate.
  Evidence for the pathway: by sequence model

Sub-pathway: (R)-pantothenate from (R)-pantoate and beta-alanine
Step 1 of 1: Pantothenate synthetase, gene panC (GbCGDNIH1_0758), UniProt Q0BU46, EC 6.3.2.1
  (R)-pantoate + beta-alanine + ATP = (R)-pantothenate + AMP + diphosphate + H(+) [RHEA:10912]
  Location: Cytoplasm
  Evidence for the pathway: by sequence model
